NR1H4
Type: protein
Organism: Homo sapiens
Identifier: Q96RI1
Protein name: Bile acid receptor

Curated causal relations that act on it:
1. PRKCA (Protein kinase C alpha type) up-regulates NR1H4 by phosphorylation at Ser164 (CKGFFRRsITKNAVY), Ser145 (VVCGDRAsGYHYNAL).
  Evidence (PMID 18755856; Homo sapiens): Phosphorylation of farnesoid x receptor by protein kinase c promotes its transcriptional activity. pkcalpha phosphorylates in vitro fxr in its dna-binding domain on s135 and s154.
2. PRKCZ (Protein kinase C zeta type) up-regulates NR1H4 by phosphorylation at Thr456 (GRLTELRtFNHHHAE).
  Evidence (PMID 18668687; Homo sapiens, CACO-2 cell; The effect has been demonstrated using Q96RI1-2): The effect of fic1 on fxr phosphorylation and nuclear localization and its effects on bsep promoter activity could be blocked with protein kinase c zeta (pkc zeta) inhibitors (pseudosubstrate or small interfering rna silencing). Recombinant pkc zeta directly phosphorylated immunoprecipitated fxr. The mutation of threonine 442 of fxr to alanine yielded a dominant negative protein,